Curated chemical-gene interactions, Comparative Toxicogenomics Database
Organism: Homo sapiens

Effects on cell and tissue processes:
- Ascorbic Acid inhibits the reaction [[sodium arsenite results in decreased C-5 methylation of cytosine] which results in decreased abundance of the compound], in Bronchi, Epithelial Cells, Cell Line, Transformed (PMID 33388378)
- [sodium arsenite results in decreased C-5 methylation of cytosine] which results in decreased abundance of the compound, in Bronchi, Epithelial Cells, Cell Line, Transformed (PMID 33388378)
- TET1 protein inhibits the reaction [[sodium arsenite results in decreased C-5 methylation of cytosine] which results in decreased abundance of the compound], in Bronchi, Epithelial Cells, Cell Line, Transformed (PMID 33388378)
- TET2 protein inhibits the reaction [[sodium arsenite results in decreased C-5 methylation of cytosine] which results in decreased abundance of the compound], in Bronchi, Epithelial Cells, Cell Line, Transformed (PMID 33388378)
- [Hydrogen Peroxide affects DNA methylation on cytosine] which results in increased abundance of the compound, in Stomach, Epithelial Cells, Cell Line (PMID 37121742)

Compound: 5-hydroxymethyl-2'-deoxycytidine (MeSH C540838)
